Organism: Homo sapiens
Assembly: Heterodimer

Components:
- SNX1 (Sorting nexin-1, UniProt Q13596), 1 copy
- SNX6 (Sorting nexin-6, UniProt Q9UNH7), 1 copy

Evidence: physical interaction evidence used in manual assertion (ECO:0000353); intact:EBI-24421813
References: PMID 37089068, PMID 38033809, PMID 37322239

Complex: SNX1-SNX6 sorting nexin complex
Complex Portal accession: CPX-8835
Also called: ESCPE-1 complex; SNX-BAR sorting complex for promoting exit 1

Coat complex which is essential for shaping and maintaining endosomal membranes and regulating intracellular trafficking of cargo proteins by self-assembling into helical arrays on the membrane to stabilize and expand the local membrane curvature underlying endosomal tubule formation. Interacts with the Retromer complex (CPX-7842/CPX-7843), promoting tubulation from phosphatidylinositol 3-phosphate (PI3P)-positive endosomes which facilitates the specific transport of retromer-associated cargoes.

Properties: The heterodimer forms an antiparallel dimer of three-helix bundles with a curvature that would fit a circle with a diameter of approximately 32 nm. The C-terminal BAR domain (IPR015404) of both proteins is required for sensing and generating membrane curvature.

Gene Ontology: retromer, tubulation complex (GO:0030905); endosome membrane tubulation (GO:0097750); endosome membrane (GO:0010008); retrograde transport, endosome to Golgi (GO:0042147); phosphatidylinositol-3-phosphate binding (GO:0032266)